MNXR189028: Xanthosine exchange

Reaction: xanthosine [side 1] = xanthosine [side 2]
Mass and charge balanced. Transport between compartments.
Compounds:
- xanthosine (MNXM1103769; chebi:18107), C10H12N4O6, charge 0, SMILES O=C1NC(=O)C2=C(N1)N([C@@H]1O[C@H](CO)[C@@H](O)[C@H]1O)C=N2

The same reaction in each source database:
- BiGG EX_xtsn_e (Xanthosine exchange): Xanthosine [model boundary] = Xanthosine [extracellular]
- BiGG XTSNtex (Xanthosine transport via diffusion (extracellular to periplasm)): Xanthosine [periplasm] = Xanthosine [extracellular]
- BiGG XTSNtr (Transport of Xanthosine): Xanthosine [cytosol] = Xanthosine [extracellular]
- ModelSEED rxn09382 (xanthosine transport via diffusion (extracellular to periplasm); XTSNtex; xanthosine transport via diffusion): Xanthosine [inside] = Xanthosine [outside]
- ModelSEED rxn29211 (TRANS-RXNAVI-26458.ce.brachyexp.XANTHOSINE_XANTHOSINE; xanthosine transport via diffusion): Xanthosine [outside] = Xanthosine [inside]
- ModelSEED rxn33384 (TR_met1183_c_r; xanthosine transport via diffusion): Xanthosine [inside] = Xanthosine [outside]
- VMH XTSNtex: xanthosine [extracellular] => xanthosine [periplasm]
- VMH XTSNtr: xanthosine [extracellular] => xanthosine [cytosol]
